LAG3: pathway-derived functional interactions
Reactome functional interaction network. Organism: Homo sapiens.

LAG3 is functionally linked, without direction, to [same complex, shared input] HLA-DPA1, HLA-DPB1, HLA-DQA1, HLA-DQA2, HLA-DQB1, HLA-DQB2, HLA-DRA, HLA-DRB1, HLA-DRB3, HLA-DRB4, HLA-DRB5.